MNXR203346: reaction in the MetaNetX namespace

Reaction: a 5'-end dephospho-uridine-RNA (MNXM1563242) + a 3'-end 2',3'-cyclophospho-AMP-RNA (MNXM1563466) = an adenylyl-uridine-RNA (MNXM1563465)
Not balanced or not checked.

The same reaction in each source database:
- Rhea 81383: an adenylyl-uridine-RNA = a 3'-end 2',3'-cyclophospho-AMP-RNA + a 5'-end dephospho-uridine-RNA
